MNXR193078: reaction in the MetaNetX namespace

Reaction: 3-Chloro-4-methoxyaniline + CO2 + dimethylamine = H(+) + metoxuron + H2O
Mass and charge balanced.
EC numbers: 3.5.1.M21

The same reaction in each source database:
- MetaCyc RXN-21370: metoxuron + H2O + H+ => dimethylamine + CO2 + 3-chloro-4-methoxyaniline
